acridone alkaloid biosynthesis

Organisms with evidence: Ruta, Ruta graveolens
Source: PlantCyc 17.0

Identifier: PWY-5958
Pathway class: Alkaloid Biosynthesis
Expected taxonomic range: Ruta; Ruta graveolens
References: PMID 17988223, 12706869

Summary:
Acridone alkaloids are found mainly in Rutaceae and to lesser extent in Piperaceae and Simarubaceae. The core of these alkaloids 1,3-dihydroxyacridone is formed by the condensation of the starter substrate N-methylanthraniloyl CoA with 3 units of malonyl CoA. This gets modified by prenylation and cyclization reactions to form complex acridones [PMID 17988223]. Several acridone alkaloids have been tested and classified as potential chemopreventive agents [PMID 12706869].

Steps:
1. chorismate + L-glutamine => H+ + anthranilate + L-glutamate + pyruvate (EC 4.1.3.27; ANTHRANSYN-RXN)
   enzyme: anthranilate synthase [Arabidopsis thaliana], encoded by AT5G57890; evidence: PMID 8400875, 7972519, 1392592. Note: This is the anthranilate synthase beta subunit 2, ASB2. Plant anthranilate synthase, like those in microbes, appears to be composed of alpha and beta subunits. The Arabidopsis genome has at least two functional AS alpha subunit genes, ASA1 and ASA2. Recombinant ASA1 was shown to be feedback inhibited by tryptophan. No experimental data on whether ASA2 is feedback inhibited. It is noteworthy that naturally occurring feedback-insensitive AS alpha subunit has been reported in a few plants. ASA1 gene is highly expressed, in a tissue-specific manner, whereas ASA2 is only expressed at a basal level through out the plant. The Arabidopsis genome has at least three genes encoding the AS beta subunit. Two of them are expressed. The ASB1 and ASB2 genes were shown functionally active by complementation of an E. coli mutant. Transcriptions of the ASA1 and ASB1 genes were shown coordinately regulated in response to pathogen infection.
   enzyme: anthranilate synthase [Arabidopsis thaliana], encoded by AT5G05730; located in plastid; evidence: PMID 7972519, 1392592, 8400875. Note: This is the anthranilate synthase alpha subunit 1, ASA1. Plant anthranilate synthase, like those in microbes, appears to be composed of alpha and beta subunits. The Arabidopsis genome has at least two functional AS alpha subunit genes, ASA1 and ASA2. Recombinant ASA1 was shown to be feedback inhibited by tryptophan. No experimental data on whether ASA2 is feedback inhibited. It is noteworthy that naturally occurring feedback-insensitive AS alpha subunit has been reported in a few plants. ASA1 gene is highly expressed, in a tissue-specific manner, whereas ASA2 is only expressed at a basal level through out the plant. The Arabidopsis genome has at least three genes encoding the AS beta subunit. Two of them are expressed. The ASB1 and ASB2 genes were shown functionally active by complementation of an E. coli mutant. Transcriptions of the ASA1 and ASB1 genes were shown coordinately regulated in response to pathogen infection.
   enzyme: α1 anthranilate synthase [Ruta graveolens], encoded by AANTSYNA; evidence: PMID 7757119. Note: A cDNA clone was isolated from the common rue and shown to encode the functional anthranilate synthase alpha 1 enzyme by complementation in E.coli deletion mutants, defective for anthranilate synthase. Its transcription corresponds to elicitor induced alkaloid accumulation.
   enzyme: anthranilate synthase [Arabidopsis thaliana], encoded by AT1G25220; evidence: PMID 8400875, 7972519, 1392592. Note: This is the anthranilate synthase beta subunit 1, ASB1. Plant anthranilate synthase, like those in microbes, appears to be composed of alpha and beta subunits. The Arabidopsis genome has at least two functional AS alpha subunit genes, ASA1 and ASA2. Recombinant ASA1 was shown to be feedback inhibited by tryptophan. No experimental data on whether ASA2 is feedback inhibited. It is noteworthy that naturally occurring feedback-insensitive AS alpha subunit has been reported in a few plants. ASA1 gene is highly expressed, in a tissue-specific manner, whereas ASA2 is only expressed at a basal level through out the plant. The Arabidopsis genome has at least three genes encoding the AS beta subunit. Two of them are expressed. The ASB1 and ASB2 genes were shown functionally active by complementation of an E. coli mutant. Transcriptions of the ASA1 and ASB1 genes were shown coordinately regulated in response to pathogen infection.
   enzyme: α2 anthranilate synthase [Ruta graveolens], encoded by AANTSYNB; evidence: PMID 7757119. Note: A cDNA clone was isolated from the common rue and shown to encode one of the anthranilate synthase genes AS α2. This enzyme is constitutively expressed and not elicitor induced.
   enzyme: anthranilate synthase [Arabidopsis thaliana], encoded by AT2G29690; located in plastid; evidence: PMID 1392592, 7972519, 8400875. Note: This is the anthranilate synthase alpha subunit 2, ASA2. Plant anthranilate synthase, like those in microbes, appears to be composed of alpha and beta subunits. The Arabidopsis genome has at least two functional AS alpha subunit genes, ASA1 and ASA2. Recombinant ASA1 was shown to be feedback inhibited by tryptophan. No experimental data on whether ASA2 is feedback inhibited. It is noteworthy that naturally occurring feedback-insensitive AS alpha subunit has been reported in a few plants. ASA1 gene is highly expressed, in a tissue-specific manner, whereas ASA2 is only expressed at a basal level through out the plant. The Arabidopsis genome has at least three genes encoding the AS beta subunit. Two of them are expressed. The ASB1 and ASB2 genes were shown functionally active by complementation of an E. coli mutant. Transcriptions of the ASA1 and ASB1 genes were shown coordinately regulated in response to pathogen infection.
2. S-adenosyl-L-methionine + anthranilate => H+ + S-adenosyl-L-homocysteine + N-methylanthranilate (EC 2.1.1.111; ANTHRANILATE-N-METHYLTRANSFERASE-RXN)
   enzyme: anthranilate N-methyltransferase [Ruta graveolens], encoded by ANMT; evidence: PMID 17988223. Note: A cDNA clone was isolated from Ruta cells and expressed in E.coli. The recombinant protein was shown to encode a SAM dependent anthranilate N-methyltransferase. It has narrow specificity for anthranilate and does not methylate catechol, salicilate and other substrates. The enzyme was expressed in all organs of the plant, mainly associated with the vascular tissues.
   enzyme: anthranilate N-methyltransferase [Avena strigosa], encoded by SAD9; located in cytosol; evidence: PMID 23532069. Note: The gene encoding an anthranilate N-methyltransferase MT1 (SAD9) catalyzing the formation of N-methylanthranilate from anthranilate and being involved in the formation of avenacin A-1 was identified in mutants of Avena strigosa. The sad9 mutant produced a weak purple fluorescence consistent with the fluorescence of anthranilate indicating that the methylation step was missing. The confirmation of the molecular function as anthranilate N-methyltransferase was demonstrated with the recombinant MT1 protein expressed in E. coli. MT1 showed high affinity towards anthranilate and did not accept other anthranilate derivatives. Furthermore, the co-expression of MT1 and the N-methylanthranilate glucosyltransferase (UGT74H5) in Nicotiana benthamiana resulted in the formation of N-methylanthraniloyl-β-D-glucopyranose, a compound not found in this plant. The subcellular location was determined using antisera raised against MT1 and revealed a presence in the cytosol.
3. N-methylanthranilate + ATP + coenzyme A => N-methylanthraniloyl-CoA + AMP + pyrophosphate (EC 6.2.1; RXN-9504)
   no enzyme is linked to this step in the database
4. N-methylanthraniloyl-CoA + 3 malonyl-CoA => 3 CO2 + 1,3-dihydroxy-N-methylacridone + 4 coenzyme A (EC 2.3.1.159; 2.3.1.159-RXN)
   enzyme: acridone synthase [Ruta graveolens], encoded by AIG; evidence: PMID 7727746. Note: A cDNA clone was isolated from cell suspension cultures of the common rue. The cDNA was shown to be acridone synthase catalyzing the synthesis of 1,3,deihydroxy-N-methylacridone. The accumulation of this alkaloid was stimulated by fungal elicitors. This enzyme has high homology to chalcone synthase.
   enzyme: acridone synthase [Ruta graveolens], encoded by Acs2; evidence: PMID 7727746. Note: A cDNA clone was isolated from cell suspension cultures of the common rue. The cDNA was shown recombinantly expressed in E.coli and shown to encode acridone synthase. This gene product is 90% identical to ACS1. This is enzyme is a polyketide synthase with himology to chalcone and stibene synthases.

Genes (10): AT5G57890, AT5G05730, AANTSYNA, AT1G25220, AANTSYNB, AT2G29690, ANMT, SAD9, AIG, Acs2
